Organism: Homo sapiens
Assembly: Heterodimer

Components:
1. CDK4 (Cyclin-dependent kinase 4, UniProt P11802), 1 copy
2. CCND2 (G1/S-specific cyclin-D2, UniProt P30279), 1 copy

EC: 2.7.11.22
Rhea reactions: RHEA:17989, RHEA:46608
ChEMBL targets: CHEMBL3301385
Evidence: physical interaction evidence used in manual assertion (ECO:0000353); intact:EBI-768365

Complex: Cyclin D2-CDK4 complex
Complex Portal accession: CPX-2011

Cyclin-dependent protein kinase complex. Required for G1 to S phase transition of the mitotic cell cycle. Phosphorylation of Rb proteins by cyclin D:CDK4 complexes leads to their partial inactivation which allows transcription of E2F-controlled genes such as cyclin E1, which activates the downstream Cdk2 kinase. Complex formation enables substrate binding to the kinase, leads to a rearrangement of the catalytic site and exposes Thr-172 of CDK4 for phosphorylation and subsequent activation.

Gene Ontology: cyclin-dependent protein serine/threonine kinase activity (GO:0004693); G1/S transition of mitotic cell cycle (GO:0000082); cyclin D2-CDK4 complex (GO:0097129)